Interferon Signaling

Organism: Homo sapiens
Source: Reactome R-HSA-913531; GO: cytokine-mediated signaling pathway (GO:0019221)

Interferons (IFNs) are cytokines that play a central role in initiating immune responses, especially antiviral and antitumor effects. There are three types of IFNs:Type I (IFN-alpha, -beta and others, such as omega, epsilon, and kappa), Type II (IFN-gamma) and Type III (IFN-lamda). In this module we are mainly focusing on type I IFNs alpha and beta and type II IFN-gamma. Both type I and type II IFNs exert their actions through cognate receptor complexes, IFNAR and IFNGR respectively, present on cell surface membranes. Type I IFNs are broadly expressed heterodimeric receptors composed of the IFNAR1 and IFNAR2 subunits, while the type II IFN receptor consists of IFNGR1 and IFNGR2. Type III interferon lambda has three members: lamda1 (IL-29), lambda2 (IL-28A), and lambda3 (IL-28B) respectively. IFN-lambda signaling is initiated through unique heterodimeric receptor composed of IFN-LR1/IF-28Ralpha and IL10R2 chains.
Type I IFNs typically recruit JAK1 and TYK2 proteins to transduce their signals to STAT1 and 2; in combination with IRF9 (IFN-regulatory factor 9), these proteins form the heterotrimeric complex ISGF3. In nucleus ISGF3 binds to IFN-stimulated response elements (ISRE) to promote gene induction.
Type II IFNs in turn rely upon the activation of JAKs 1 and 2 and STAT1. Once activated, STAT1 dimerizes to form the transcriptional regulator GAF (IFNG activated factor) and this binds to the IFNG activated sequence (GAS) elements and initiate the transcription of IFNG-responsive genes.
Like type I IFNs, IFN-lambda recruits TYK2 and JAK1 kinases and then promote the phosphorylation of STAT1/2, and induce the ISRE3 complex formation.
Evidence (PubMed): 14525967, 15864272, 18929502, 15607020, 19059436

Part of: Cytokine Signaling in Immune system
Child pathways:
- Antiviral mechanism by IFN-stimulated genes
- Interferon gamma signaling
- Modulation of host responses by IFN-stimulated genes
- Interferon alpha/beta signaling

Genes (sub-pathways included) (280): 47205819, 4960, 7462, 7637, 8338, 8339, 8340, 9295, 9847, AAAS, ABCE1, ACTB, ACTG1, ADAR, ARIH1, ATF6, B2M, BECN1, BST2, CAMK2A, CAMK2B, CAMK2D, CAMK2G, CASP1, CD44, CDK1, CENPS, CENPX, CHUK, CIITA, DHX9, DNAJC3, DUS2, EGR1, EIF2AK2, EIF2AK3, EIF2S1, EIF2S2, EIF2S3, EIF4A1, EIF4A2, EIF4A3, EIF4E, EIF4E2, EIF4E3, EIF4G1, EIF4G2, EIF4G3, FAAP100, FAAP20, FAAP24, FANCA, FANCB, FANCC, FANCE, FANCF, FANCG, FANCL, FANCM, FCGR1A, FCGR1B, FCGR1BP, FKBP5, FLNA, FLNB, FNTA, FNTB, FURIN, GBP1, GBP2, GBP3, GBP4, GBP5, GBP6, GBP7, HERC5, HLA-A, HLA-B, HLA-C, HLA-DPA1, HLA-DPB1, HLA-DQA1, HLA-DQA2, HLA-DQB1, HLA-DQB2, HLA-DRA, HLA-DRB1, HLA-DRB3, HLA-DRB4, HLA-DRB5, HLA-E, HLA-F, HLA-G, HLA-H, HSPA1A, HSPA1B, HSPA1L, HSPA2, HSPA5, HSPA8, ICAM1, IFI27, IFI30, IFI35, IFI44, IFI44L, IFI6, IFIH1, IFIT1, IFIT2, IFIT3, IFIT5, IFITM1, IFITM2, IFITM3, IFNA1, IFNA10, IFNA14, IFNA16, IFNA17, IFNA2, IFNA21, IFNA4, IFNA5, IFNA6, IFNA7, IFNA8, IFNAR1, IFNAR2, IFNB1, IFNG, IFNGR1, IFNGR2, IKBKB, IKBKG, ILF2, ILF3, IP6K2, IRF1, IRF2, IRF3, IRF4, IRF5, IRF6, IRF7, IRF8, IRF9, ISG15, ISG20, JAK1, JAK2, KPNA1, KPNA2, KPNA3, KPNA4, KPNA5, KPNA7, KPNB1, MAP2K6, MAPK1, MAPK3, MAPT, MAVS, MID1, MT2A, MX1, MX2, NCAM1, NCK1, NDC1, NEDD4, NPM1, NUP107, NUP133, NUP153, NUP155, NUP160, NUP188, NUP205, NUP210, NUP214, NUP35, NUP37, NUP42, NUP43, NUP50, NUP54, NUP58, NUP62, NUP85, NUP88, NUP93, NUP98, OAS1, OAS2, OAS3, OASL, PDE12, PGGT1B, PIAS1, PIM1, PIN1, PLCG1, PML, POM121, POM121C, PPM1B, PPP2CA, PPP2CB, PPP2R1A, PPP2R1B, PPP2R5A, PRKCD, PRKRA, PSMB8, PTAFR, PTPN1, PTPN11, PTPN2, PTPN6, RAE1, RAF1, RANBP2, RIGI, RNASEL, RPS27A, RSAD2, SAMHD1, SEC13, SEH1L, SFN, SMAD7, SNCA, SOCS1, SOCS3, SP100, SPHK1, STAT1, STAT2, STAT3, SUMO1, TARBP2, TP53, TPR, TRIM10, TRIM14, TRIM17, TRIM2, TRIM21, TRIM22, TRIM25, TRIM26, TRIM29, TRIM3, TRIM31, TRIM34, TRIM35, TRIM38, TRIM45, TRIM46, TRIM48, TRIM5, TRIM6, TRIM62, TRIM68, TRIM8, TYK2, UBA52, UBA7, UBB, UBC, UBE2E1, UBE2I, UBE2L6, UBE2N, USP18, VCAM1, VTRNA2-1, XAF1, YBX1
Influenza A virus (A/Puerto Rico/8/1934(H1N1)) genes: NS
Human immunodeficiency virus type 1 (NEW YORK-5 ISOLATE) genes: gag
Human respiratory syncytial virus A2 genes: N
HIV-1 M:B_HXB2R genes: tat
Human herpesvirus 5 strain Merlin genes: TRS1
Human immunodeficiency virus type 1 (ZAIRE 6 ISOLATE) genes: tat
Human respiratory syncytial virus A genes: KT992094
Human rotavirus strain P genes: VP3
Severe acute respiratory syndrome coronavirus 2 genes: N